Relations of Homo sapiens BANF1P2 in Comparative Toxicogenomics Database, through Pathway Commons

BANF1P2 is affected by N-Nitrosopyrrolidine [PMID 32234424]; O-methyleugenol [PMID 32234424]; benzo[a]pyrene [PMID 32234424].